Pentose phosphate pathway in Psychromonas ingrahamii (strain DSM 17664 / CCUG 51855 / 37)

Class: Carbohydrate degradation

Sub-pathway: D-ribose 5-phosphate from D-ribulose 5-phosphate (non-oxidative stage)
Step 1 of 1: Ribose-5-phosphate isomerase A, gene rpiA (Ping_0601), UniProt A1SSJ0, EC 5.3.1.6
  aldehydo-D-ribose 5-phosphate = D-ribulose 5-phosphate [RHEA:14657]
  Evidence for the pathway: by sequence model
